Amino sugar and nucleotide sugar metabolism in Arabidopsis thaliana
Subsystem of Published model iRS1597, a genome-scale metabolic model of Arabidopsis thaliana. It holds 8 reactions and 8 genes.
The model file names no subsystems; reactions are grouped by the subsystem or pathway that their identifiers have in BiGG, VMH, KEGG or MetaCyc, so a group may be only a fragment of its pathway.

reaction | equation | compartment | EC | gene rule | PMID
chitobiose N-acetylglucosaminohydrolase | H2O + Chitobiose => 2 N-Acetyl-D-glucosamine | cytoplasm | - | HEXO2 [AT1G05590] or HEXO1 [AT3G55260] | -
UDP-glucose 4,6-hydro-lyase | UDP-glucose <=> H2O + UDP-4-dehydro-6-deoxy-D-glucose | cytoplasm | - | RHM1 [AT1G78570] | -
UTP:beta-L-arabinose-1-phosphate uridylyltransferase | Diphosphate + UDP-L-arabinose <=> UTP + H+ + beta-L-Arabinose 1-phosphate | cytoplasm | - | USP [AT5G52560] | -
UDP-6-sulfo-6-deoxyglucose sulfohydrolase | UDP-glucose + Sulfite => H2O + UDP-6-sulfoquinovose | cytoplasm | - | SQD1 [AT4G33030] | -
N-Acetyl-D-glucosamine 1-phosphate 1,6-phosphomutase | N-Acetyl-alpha-D-glucosamine 1-phosphate <=> N-Acetyl-D-glucosamine 6-phosphate | cytoplasm | - | DRT101 [AT5G18070] | -
acetyl-CoA:D-glucosamine-6-phosphate N-acetyltransferase | CoA + H+ + N-Acetyl-D-glucosamine 6-phosphate <=> Acetyl-CoA + D-Glucosamine 6-phosphate | cytoplasm | - | GNA1 [AT5G15770] | -
ATP:D-glucosamine 6-phosphotransferase | ADP + 2 H+ + D-Glucosamine 6-phosphate => ATP + D-Glucosamine | cytoplasm | - | - | -
NADH:ferricytochrome-b5 oxidoreductase | NADH + H+ + 2 Ferricytochrome b5 => NAD+ + 2 Ferrocytochrome b5 | cytoplasm | - | CBR [AT5G17770] | -